Organism: Caenorhabditis elegans

Components:
1. rde-11 (RNA interference defective protein 11, UniProt Q6BET5)
2. rde-10 (RNA interference defective protein 10, UniProt Q9N3S2)

Evidence: biological system reconstruction evidence based on inference from background scientific knowledge used in manual assertion (ECO:0005547)
References: PMID 22542102, PMID 22508728

Complex: Rde-10/Rde-11 complex
Complex Portal accession: CPX-1000

The complex interacts with primary siRNA bound target mRNA and is required for the small interfering RNA (siRNA) amplification which triggers RNA interference (RNAi)-induced mRNA degradation. Required in the endogenous and exogenous siRNA pathways for the biogenesis and accumulation of secondary siRNA intermediates, such as 22G-siRNAs derived from ergo-1 targets. These potentiate the silencing effect of primary siRNAs at low dsRNA concentrations. The complex thus links the amplification of the RNAi response to the initial processing and utilization of the exogenous dsRNA trigger

Properties: Requires zinc to form a stable complex.

Gene Ontology: mRNA binding (GO:0003729); zinc ion binding (GO:0008270); RNAi effector complex (GO:0031332)